Preparation and immune activation process of cmExoaCD11b for pancreatic cancer immunotherapy
In Situ Programming of the Tumor Microenvironment to Alleviate Immunosuppression for Pancreatic Cancer Immunotherapy. Man Sun, et al. Adv Sci (Weinh). 2025 Sep;12(34). PMC12442614, F1

Schematic representation of the preparation and immune activation process of cmExoaCD11b for pancreatic cancer immunotherapy. a) Construction of cmExoaCD11b: IL‐12 mRNA plasmids were transiently transfected into mouse embryonic fibroblasts (MEF) via CNP technology, facilitating the endogenous loading of IL‐12 mRNA into Exo. Subsequently, anti‐CD11b antibodies (aCD11b) were coupled onto the Exo surface via lipid embedding, and 2′3’‐cGAMP (cGAMP) was loaded into Exo using a sonication method. b) Therapeutic mechanism of cmExoaCD11b: Upon delivery to the TME, cGAMP activates the cGAS‐STING pathway, enhancing IFN production and promoting T cell activation. Concurrently, IL‐12 promotes the repolarization of M2 macrophages into M1 phenotype, effectively reversing the immunosuppressive tumor microenvironment (iTME) and promoting CD8+ T cell proliferation, and ultimately suppressing tumor growth. Abbreviations: mExo: Exo containing IL‐12 mRNA; mExoaCD11b: mExo modified with aCD11b; cmExoaCD11b: mExoaCD11b loaded with cGAMP
